Relations of Homo sapiens FPGT-TNNI3K in Comparative Toxicogenomics Database, through Pathway Commons

FPGT-TNNI3K is affected by BKM120 [PMID 36139627]; benzo[a]pyrene [PMID 32234424]; bisphenol A [PMID 31601247]; doxorubicin [PMID 29803840]; sotorasib [PMID 36139627]; trametinib [PMID 36139627]; urethane [PMID 28818685].